Treatment targets in chronic inflammatory demyelinating polyradiculoneuropathy (CIDP)
Brazilian Academy of Neurology recommendations for diagnosis, management, and treatment of chronic inflammatory demyelinating polyradiculoneuropathy (CIDP). Osvaldo J. M. Nascimento, et al. Arq Neuropsiquiatr. 2025 Jul;83(7). PMC12303622, F1

Overview of treatment targets in chronic inflammatory demyelinating polyradiculoneuropathy (CIDP). ( 1 ) Glucocorticoids act through non-genomic and genomic effects, leading to increased production of anti-inflammatory proteins and reduced proinflammatory proteins; ( 2 ) T-cell depletors: azatyoprine, cyclophosphamide, mycophenolate mofetil, autologous hematopoietic stem cell transplantation (ASCT), tacrolimus, cyclosporine, and methotrexate act through T and B cell depletion/modulation; ( 3 ) immunoglobulin acts through multiple ways: modulating B cells, reducing antibody production, neutralizing pathogenic antibodies, inhibiting complement, suppressing macrophage-mediated injury, downregulating the production of inflammatory cytokines, and inhibiting antigen-presenting cells, as well as cellular cytotoxicity; ( 4 ) neonatal fragment crystallizable receptor (FcRn) modulators: efgartigimod, batoclimab, nipocalimab, and rosanolixizumab reduce the binding of pathogenic antibodies to the FcRn, thus reducing the protective effect of the FcRn against lysosomal degradation, leading to autoantibody depletion; ( 5 ) Plasmapheresis primarily removes pathogenic autoantibodies from the blood circulation; drugs acting through B-cell depletion/modulation ( 6–11 ): ( 6 ) chimeric antigen receptor (CAR) T cell; ( 7 ) anti-cluster of differentiation 20 (anti-CD-20): rituximab, oftamumab, and ublituximab; anti CD-19: ( 8 ) anti-CD-19 ocrelizumab; ( 9 ) anti-CD-38 daratumumab; ( 10 ) proteassome inhibitors: bortezumib, carfilzomib, and ixazomib; (11) Bruton's tyrosine kinase (BTK) inhibitors: ibrutinib and zanubrutinib; ( 12 ) classic pathway inhibitors: SAR445088 and GL-2045; and ( 13 ) terminal pathway inhibitors: eculizumab, ravulizumab, and zilucoplan: act through complement inhibitiom, selectively blocking downstream complement activation involved in the inflammatory processes, causing demyelinating damage

Automatic matches of the figure's words to Homo sapiens gene names (unchecked): CD19, C4B, BTK
